Reaction: carminate (MNXM1364339) + O2 (MNXM735438) = 3'-dehydrocarminate (MNXM1377780) + H2O2 (MNXM732620)
Mass and charge balanced.

The same reaction in each source database:
- KEGG: Carminate + Oxygen <=> 3'-Dehydrocarminate + Hydrogen peroxide
- MetaCyc: carminate + dioxygen => 3'-dehydrocarminate + hydrogen peroxide
- Rhea: carminate + O2 = 3'-dehydrocarminate + H2O2

Names: carminate:oxygen 3'-oxidoreductase (H2O2-forming); C-glycoside oxidase
EC numbers: 1.1.3.50 (C-glycoside oxidase)
Source identifiers: KEGG R13033, MetaCyc RXN-23263, Rhea 75251
MetaNetX MNXR202245
